MNXR172688: L-iditol 2-dehydrogenase

Reaction: NADH (MNXM10) + sedoheptulose (MNXM1106099) = (meso) D-glycero-L-altro-Heptitol (MNXM1100091) + NAD(+) (MNXM8)
Not balanced or not checked.
EC numbers: 1.1.1.14 (L-iditol 2-dehydrogenase)

The same reaction in each source database:
- SABIO-RK 14881: NAD+ + (meso) D-glycero-L-altro-Heptitol = NADH + H+ + D-Sedoheptulose
